Organism: Listeria monocytogenes serovar 1/2a (strain ATCC BAA-679 / EGD-e)

Sub-pathway: D-ribose 5-phosphate from D-ribulose 5-phosphate (non-oxidative stage)
Step 1 of 1: Ribose-5-phosphate isomerase A, gene rpiA (lmo0975), UniProt Q8Y8D3, EC 5.3.1.6
  aldehydo-D-ribose 5-phosphate = D-ribulose 5-phosphate [RHEA:14657]
  Function: Catalyzes the reversible conversion of ribose-5-phosphate to ribulose 5-phosphate.
  Evidence for the pathway: by sequence model

Sub-pathway: D-glyceraldehyde 3-phosphate and beta-D-fructose 6-phosphate from D-ribose 5-phosphate and D-xylulose 5-phosphate (non-oxidative stage)
Step 2 of 3: Transaldolase 1, gene tal1 (lmo2743), UniProt Q8Y3T8, EC 2.2.1.2
  D-sedoheptulose 7-phosphate + D-glyceraldehyde 3-phosphate = D-erythrose 4-phosphate + beta-D-fructose 6-phosphate [RHEA:17053]
  Location: Cytoplasm
  Evidence for the pathway: by sequence model
Step 2 of 3: Transaldolase 2, gene tal2 (lmo0343), UniProt P66957, EC 2.2.1.2
  D-sedoheptulose 7-phosphate + D-glyceraldehyde 3-phosphate = D-erythrose 4-phosphate + beta-D-fructose 6-phosphate [RHEA:17053]
  Location: Cytoplasm
  Function: Transaldolase involved in the non-oxidative phase in the pentose phosphate pathway. Catalyzes the reversible conversion of sedoheptulose-7-phosphate and D-glyceraldehyde 3-phosphate into erythrose-4-phosphate and beta-D-fructose 6-phosphate. Transaldolase is important for the balance of metabolites in the pentose-phosphate pathway.
  Evidence for the pathway: by sequence model

Pathway: pentose phosphate pathway (carbohydrate degradation) in Listeria monocytogenes serovar 1/2a (strain ATCC BAA-679 / EGD-e).
